Representation of the molecular interaction pathway analysis of the associated and causal genes linked to aneuploidy
Identifying the risk of producing aneuploids using meiotic recombination genes as biomarkers: A copy number variation approach. Raviraj V. Suresh, et al. Indian J Med Res. 2017 Jan;145(1):39-50. PMC5460571, Fig. 4

Representation of the molecular interaction pathway analysis of the associated and causal genes linked to aneuploidy. Purple coloured molecules indicate the copy number variation overlapping genes identified in the study. Breast cancer gene 1 (BRCA1), amyloid protein precursor (APP) formed major hubs, interacting with other CNV- NDJ genes involved in meiotic recombination and DNA repair and hence are indicated in red colour. Paths between genes represent protein-protein interactions, regulation and phosphorylation activities. This complex network analysis was performed using Ingenuity Pathway Analysis tool (http://www.ingenuity.com/products/ipa).

Automatic matches of the figure's words to Homo sapiens gene names (unchecked): MTRR, SMC2, DSCAM, PMS2, TERC, APP
